NMDA receptor complex (Grin2a, Grin3a)
Organism: Rattus norvegicus
Source: CORUM 5.0

Subunits:
- Grin2a
- Grin3a